A compound

Reactions
  2 this compound + Hydrogen peroxide <=> Phlegmacin + 2 H2O (R13491, EC 1.11.2.7)

Name of this compound: (R)-Torosachrysone
KEGG compound C22984
Also called: (3R)-3,8,9-Trihydroxy-6-methoxy-3-methyl-3,4-dihydroanthracen-1(2H)-one
